Pathway figure: COX-2/PGE2pathway in colitis-associated CRC
Paper: The Role of Proinflammatory Pathways in the Pathogenesis of Colitis-Associated Colorectal Cancer. Chengxin Luo, et al. Mediators Inflamm. 2017;2017:5126048. PMC5568615, F2
Text mining of the figure suggests these Homo sapiens genes: MT-CO1, PGD, CXCL1

Caption: The role of COX-2/PGE2pathway in colitis-associated CRC. The COX enzymes catalyze the biosynthesis of PGG2 and PGH2 from arachidonic acid. PGH2 is subsequently metabolized to TXA2, PGI2, PGE2, PGD2, and PGF2α by PG synthases. COX-2-derived PGE2 acts via specific receptor EP1-4 and plays an important role in tumor development and progression through inducing expression of antiapoptotic proteins (such as BCL-2), proangiogenic chemokines (such as CXCL1), and MMP. In addition, PGE2 mediates the activation of PPARδ through PI3K/Akt signaling. PPARδ contributes to tumorigenesis by ensuring tumor cell survival and proliferation. Activation of PPARδ can further enhance the production of COX-2-derived PGE2.
